Organism: Homo sapiens
Source: UbiBrowser, known E3 ligase substrates

Substrates (1):
- IL22RA1 (interleukin 22 receptor subunit alpha 1): PMID 26171402

E3 family: F-box
E3 ubiquitin ligase: FBXW12 (F-box and WD repeat domain containing 12)
